CCDC197 (Homo sapiens): relations recorded in Comparative Toxicogenomics Database

CCDC197 is affected by Aflatoxin B2 alpha [PMID 30157460]; aflatoxin B1 [PMID 30157460]; aldehyde [PMID 25014914]; amiodarone [PMID 19774075]; atrazine [PMID 22378314]; benzo[a]pyrene [PMID 30157460]; bisphenol A [PMID 31601247].